MNXR183232: reaction in the MetaNetX namespace

Reaction: L-idopyranuronic acid + (GalNAc)2(GlcA)1(S)2 = (GalNAc)2(GlcA)1(LIdoA)1(S)2 + H2O
Not balanced or not checked.
Compounds:
- L-idopyranuronic acid (MNXM163836; chebi:47903), C6H10O7, charge 0, SMILES O=C(O)[C@@H]1OC(O)[C@H](O)[C@@H](O)[C@@H]1O
- (GalNAc)2(GlcA)1(S)2 (MNXM174038; seedM:cpd21712)
- (GalNAc)2(GlcA)1(LIdoA)1(S)2 (MNXM174035; seedM:cpd21734)
- H2O (WATER; mnx:WATER), H2O, charge 0, SMILES [H]O[H]

The same reaction in each source database:
- ModelSEED rxn39876: H2O + (GalNAc)2(GlcA)1(LIdoA)1(S)2 = L-Iduronic acid + (GalNAc)2(GlcA)1(S)2
